Pathway: sucrose metabolism
Organism: Salmonella typhimurium

Class: Glycan biosynthesis

Member: Sucrose-6-phosphate hydrolase, gene scrB, UniProt P37075, EC 3.2.1.26
  Hydrolysis of terminal non-reducing beta-D-fructofuranoside residues in beta-D-fructofuranosides.
  Location: Cytoplasm
  Function: Enables the bacterium to metabolize sucrose as a sole carbon source.
